Complex: Laminin-523 complex
Organism: Mus musculus
Complex Portal accession: CPX-3021
Also called: LM-523; Laminin-15 complex
Assembly: Heterotrimer.

Major component of basment membranes which binds to cells via a high affinity, cell-surface receptor. Role in the attachment, migration and organization of cells into tissues during embryonic development by interacting with other extracellular matrix components.

Properties: Complex glycoprotein, consisting of three different polypeptide chains (alpha, beta, gamma), which are bound to each other by disulfide bonds into a cross-shaped molecule comprising one long and three short arms with globules at each end.

Gene Ontology: extracellular matrix structural constituent (GO:0005201); regulation of cell migration (GO:0030334); regulation of embryonic development (GO:0045995); regulation of cell adhesion (GO:0030155); laminin-15 complex (GO:1990340)

Components:
Lama5 (Laminin subunit alpha-5, UniProt Q61001), 1 copy
Lamb2 (Laminin subunit beta-2, UniProt Q61292), 1 copy
Lamc3 (Laminin subunit gamma-3, UniProt Q9R0B6), 1 copy

Evidence: biological system reconstruction evidence based on inference from background scientific knowledge used in manual assertion (ECO:0005547)
References: PMID 17453709